mTOR plays critical roles in pancreatic cancer stem cells through specific and stemness-related functions
mTOR plays critical roles in pancreatic cancer stem cells through specific and stemness-related functions. Shyuichiro Matsubara, et al. Sci Rep. 2013;3:3230. PMC3828572, F8

The key genetic alteration driving the initiation of pancreatic ductal adenocarcinoma is activating KRAS mutations, which are found in > 90% of cases. mTOR functions downstream of KRAS to maintain the stemness of pancreatic CSCs. Therefore, the inhibition of mTOR by rapamycin reduced sphere formation and anchorage-independent cell growth and viability in CD133+ cells, which were likely CSCs. The Hedgehog pathway also functions to maintain pancreatic CSCs. However, the inhibition of these two pathways led to different cellular effects, suggesting that mTOR has specific function(s) in addition to the common function of maintaining the stemness of pancreatic CSCs. mTOR-mediated tumor suppressor responses have been reported in normal and cancer stem cells in another cell type, showing a candidate of mTOR specific function(s) in pancreatic cancer cells.

Candidate Homo sapiens genes, from OCR of the figure and alias matching: KRAS, PTEN, MTOR
